Short-Heparan-Fragments (cpd28173) in ModelSEED biochemistry

formula C14H18NO18R2S2, charge -3; SMILES *O[C@H]1O[C@H](COS(=O)(=O)[O-])[C@@H](O[C@@H]2O[C@H](C(=O)[O-])[C@@H](O*)[C@H](O)[C@H]2OS(=O)(=O)[O-])[C@H](O)[C@H]1NC(C)=O

Synonyms: short heparan sulfate fragments

MetaCyc Short-Heparan-Fragments

Formed in:
- GlcA-n-3-O-sulfoGlcNS <=> Short-Heparan-Fragments (rxn21937, EC 3.2.1.166)
- GlcA-n-6-O-sulfoGlcNS <=> Short-Heparan-Fragments (rxn21938, EC 3.2.1.-)
- H2O + GlcA-n-6-O-sulfoGlcNS <=> Short-Heparan-Fragments (rxn42580, EC 3.2.1.166)
- H2O + GlcA-n-3-O-sulfoGlcNS <=> Short-Heparan-Fragments (rxn43701)